EC 4.2.1.36: homoaconitate hydratase (BRENDA)
Reaction: (1R,2S)-1-hydroxybutane-1,2,4-tricarboxylate = (Z)-but-1-ene-1,2,4-tricarboxylate + H2O
Class: Lyases > Carbon-oxygen lyases > Hydro-lyases
Synonyms: Hydratase, homoaconitate, Homoaconitase, cis-Homoaconitase, Homoaconitate hydratase, 2-hydroxy-3-carboxyadipate hydro-lyase, lysF, HACN, MJ1271, HACNMj, MJ0499, leuC, LYS4
KEGG pathways: Biosynthesis of secondary metabolites; Butanoate metabolism; Lysine biosynthesis; Microbial metabolism in diverse environments
BRENDA pathways: lysine metabolism
MetaCyc pathways: L-lysine biosynthesis IV; L-lysine biosynthesis V; coenzyme B biosynthesis

Protein:
- Saccharomyces cerevisiae, Aspergillus nidulans, Methanocaldococcus jannaschii, Schizosaccharomyces pombe, Aspergillus fumigatus, Thermus thermophilus, Candida albicans, Cryptococcus neoformans var. grubii [Broquist 1971, Strassman 1966, Irvin 1998, Ye 1988, Liebmann 2004, Jia 2006, Drevland 2007, Jeyakanthan 2010, Milewska 2012, Do 2016]
- haploid yeast strain MO-11-48A; Saccharomyces cerevisiae [Betterton 1968]
- i.e. Aspergillus nidulans, the mutant strain LysF88 has drastically reduced homoaconitase activity relative to the wild-type strain; Aspergillus nidulans [Weidner 1997]
- small subunit of enzyme, expression in Thermus thermophilus; Pyrococcus horikoshii [Lombo 2004]
- leuC (P81291); Methanocaldococcus jannaschii [Lee 2014]
- lys3 (B1P2N4) (strain Wis 54-1255 and strain L2); Penicillium chrysogenum [Teves 2009]
- LYS4 (P49367); Saccharomyces cerevisiae, Saccharomyces cerevisiae ATCC 204508 [Wang 2017]
- lys4 (Q92412); Aspergillus nidulans [Teves 2009]

Natural substrates and products:
- (1R,2S)-1-hydroxybutane-1,2,4-tricarboxylate -> (Z)-but-1-ene-1,2,4-tricarboxylate + H2O; Candida albicans [Milewska 2012]
- (1R,2S)-1-hydroxybutane-1,2,4-tricarboxylate <=> (Z)-but-1-ene-1,2,4-tricarboxylate + H2O; Methanocaldococcus jannaschii [Jeyakanthan 2010]
- 2-Hydroxy-3-carboxyadipate -> ? (enzyme is involved in the L-Lys biosynthesis via 2-aminoadipate pathway); Saccharomyces cerevisiae, Aspergillus nidulans [Irvin 1998, Weidner 1997]
- 2-Hydroxy-3-carboxyadipate -> ? (enzyme of the homocitrate pathway); Saccharomyces cerevisiae [Betterton 1968]
- 2-Hydroxy-3-carboxyadipate -> ? (enzyme of the lysine biosynthetic pathway); Schizosaccharomyces pombe [Ye 1988]
- 2-Hydroxy-3-carboxyadipate -> ? (evaluation of the possible evolutionary scenario for the origin of the Lys biosynthetic pathway by comparison of similarity of homoaconitate hydratase to isopropylmalate isomerase and iron-responsive element binding proteins from fungi and other eukaryotes, eubacteria, and archaea); Saccharomyces cerevisiae, Aspergillus nidulans, Methanocaldococcus jannaschii [Irvin 1998]

Substrates and products:
- HACNMj is specific for cis-unsaturated tricarboxylates, while isopropylmalate isomerase, IPMIMj, recognizes cis-unsaturated dicarboxylates, substrate specificity determinants of homologous IPMI and HACN proteins from Methanocaldococcus jannaschii from a structural model show characteristic residues in a flexible loop region between R2 and R3 that distinguish HACN from IPMI and aconitase proteins, overview; Methanocaldococcus jannaschii [Jeyakanthan 2010]
- no activity with cis-aconitate; Thermus thermophilus [Jia 2006]
- (R)-homocitrate -> ?; Candida albicans [Milewska 2012]
- (Z)-but-1-ene-1,2,4-tricarboxylate + H2O <=> (1R,2S)-1-hydroxybutane-1,2,4-tricarboxylate (i.e. cis-homoaconitate, three different stereoisomeric substrate types, cis-homo1-aconitate, cis-homo2-aconitate, and cis-homo3-aconitate, in the reaction, overview; product: i.e. homoisocitrate, Arg26 of MJ1271 plays a key role in homoaconitate substrate recognition, while discriminating against the hydrophobic methyl or isopropyl gamma-chains of citraconate and 3-isopropylmalate. Catalytic Ser67 and Arg69 residues in the IMPI small subunit MJ1277 model are equivalent to Ser65 and Arg67 in MJ1271, but residues Val28-Tyr29 replace the polar Arg26-Thr27 residues in the flexible loop region between alpha2 and alpha3); Methanocaldococcus jannaschii [Jeyakanthan 2010]
- (Z)-but-1-ene-1,2,4-tricarboxylic acid -> ?; Methanocaldococcus jannaschii [Jeyakanthan 2010]
- (Z)-hex-1-ene-1,2,6-tricarboxylate -> ?; Methanocaldococcus jannaschii [Jeyakanthan 2010]
- (Z)-pent-1-ene-1,2,5-tricarboxylate -> ?; Methanocaldococcus jannaschii [Jeyakanthan 2010]
- 2-hydroxybutane-1,2,4-tricarboxylate -> but-1-ene-1,2,4-tricarboxylate + H2O; Saccharomyces cerevisiae, Aspergillus nidulans, Methanocaldococcus jannaschii, Schizosaccharomyces pombe [Broquist 1971, Betterton 1968, Strassman 1966, Irvin 1998, Weidner 1997, Ye 1988]
- cis-homoaconitate + H2O -> (2R,3S)-homoisocitrate; Thermus thermophilus [Jia 2006]
- cis-homoaconitate -> homoisocitrate + H2O; Methanocaldococcus jannaschii, Methanocaldococcus jannaschii DSM 2661 [Lee 2014]

Metals and ions:
- Zn2+ (Asp13 and Cys63 side chains from each subunit coordinating Zn2+ ions in small-subunit HACN protein MJ1271); Methanocaldococcus jannaschii [Jeyakanthan 2010]

Inhibitors (-):
- no feedback inhibition by L-Lys; Thermus thermophilus [Jia 2006]
- trimethyl trans-homoaconitate, trimethyl (1E)1,2-epoxy-butane-1,2,4-tricarboxylate, dimethyl (2S,3R)-2-hydroxy-3-propylsuccinate, dimethyl (2S,3R)-2-hydroxy-3-butylsuccinate, dimethyl (2S,3R)-2-hydroxy-3-allylsuccinate, dimethyl (2R,3S)-2-fluoro-3-propylsuccinate, dimethyl (2R,3S)-2-fluoro-3-butylsuccinate, dimethyl (2R,3S)-2-fluoro-3-allylsuccinate, trimethyl (2R,3S)-2-fluoro-2-deoxyhomoisocitrate, dipotassium (2R,3S)-2-fluoro-3-allylsuccinate, and tripotassium (2R,3S)-2-fluoro-2-deoxyhomoisocitrate have no effect on enzyme activity at concentrations up to 10 mM; Candida albicans [Milewska 2012]
- 1,10-phenanthroline; Saccharomyces cerevisiae [Broquist 1971, Strassman 1966]
- 2,2'-dipyridyl; Saccharomyces cerevisiae [Broquist 1971, Strassman 1966]
- Cu2+ (CuSO4); Saccharomyces cerevisiae [Broquist 1971]
- EDTA; Saccharomyces cerevisiae [Broquist 1971]
- HgCl2; Saccharomyces cerevisiae [Broquist 1971]
- p-chloromercuribenzoate; Saccharomyces cerevisiae [Broquist 1971, Strassman 1966]
- trans-homoaconitate; Candida albicans [Milewska 2012]
- tripotassium (1E)1,2-epoxy-butane-1,2,4-tricarboxylate; Candida albicans [Milewska 2012]

IC50:
- 1.58 mM for trans-homoaconitate (in 50 mM Tris-HCl (pH 8.5), 50 mM KCl, 5 mM MgCl2, 20 mM dithiothreitol, at 20°C); Candida albicans [Milewska 2012]
- 5.76 mM for tripotassium (1E)1,2-epoxy-butane-1,2,4-tricarboxylate (in 50 mM Tris-HCl (pH 8.5), 50 mM KCl, 5 mM MgCl2, 20 mM dithiothreitol, at 20°C); Candida albicans [Milewska 2012]

KM:
- 0.022 mM for (Z)-but-1-ene-1,2,4-tricarboxylate (wild-type HACNMj, pH 7.0, temperature not specified in the publication); Methanocaldococcus jannaschii [Jeyakanthan 2010]
- 0.03 mM for (Z)-pent-1-ene-1,2,5-tricarboxylate (wild-type HACNMj, pH 7.0, temperature not specified in the publication); Methanocaldococcus jannaschii [Jeyakanthan 2010]
- 0.036 mM for (Z)-hex-1-ene-1,2,6-tricarboxylate (wild-type HACNMj, pH 7.0, temperature not specified in the publication); Methanocaldococcus jannaschii [Jeyakanthan 2010]
- 0.135 mM for (Z)-but-1-ene-1,2,4-tricarboxylate (mutant R26K, pH 7.0, temperature not specified in the publication); Methanocaldococcus jannaschii [Jeyakanthan 2010]
- 0.22 mM for (Z)-but-1-ene-1,2,4-tricarboxylate (mutant R26V, pH 7.0, temperature not specified in the publication); Methanocaldococcus jannaschii [Jeyakanthan 2010]
- 0.22 mM for (Z)-but-1-ene-1,2,4-tricarboxylate (mutant T27A, pH 7.0, temperature not specified in the publication); Methanocaldococcus jannaschii [Jeyakanthan 2010]
- 0.269 mM for (Z)-pent-1-ene-1,2,5-tricarboxylate (mutant T27A, pH 7.0, temperature not specified in the publication); Methanocaldococcus jannaschii [Jeyakanthan 2010]
- 0.3 mM for (Z)-but-1-ene-1,2,4-tricarboxylate (pH 7.0, temperature not specified in the publication); Methanocaldococcus jannaschii [Jeyakanthan 2010]
- 0.46 mM for (Z)-but-1-ene-1,2,4-tricarboxylate (mutant R26V/T27Y, pH 7.0, temperature not specified in the publication); Methanocaldococcus jannaschii [Jeyakanthan 2010]
- 0.64 mM for (Z)-hex-1-ene-1,2,6-tricarboxylate (mutant R26V/T27Y, pH 7.0, temperature not specified in the publication); Methanocaldococcus jannaschii [Jeyakanthan 2010]
- 0.65 mM for (Z)-hex-1-ene-1,2,6-tricarboxylate (mutant T27A, pH 7.0, temperature not specified in the publication); Methanocaldococcus jannaschii [Jeyakanthan 2010]
- 0.66 mM for (Z)-hex-1-ene-1,2,6-tricarboxylate (mutant R26V, pH 7.0, temperature not specified in the publication); Methanocaldococcus jannaschii [Jeyakanthan 2010]
- 0.87 mM for (Z)-pent-1-ene-1,2,5-tricarboxylate (mutant R26V, pH 7.0, temperature not specified in the publication); Methanocaldococcus jannaschii [Jeyakanthan 2010]
- 1.1 mM for 2-hydroxy-3-carboxyadipate; Aspergillus nidulans [Weidner 1997]
- 1.5 mM for (R)-homocitrate (in 50 mM Tris-HCl (pH 8.5), 50 mM KCl, 5 mM MgCl2, 20 mM dithiothreitol, at 20°C); Candida albicans [Milewska 2012]
- 1.6 mM for (Z)-pent-1-ene-1,2,5-tricarboxylate (mutant R26V/T27Y, pH 7.0, temperature not specified in the publication); Methanocaldococcus jannaschii [Jeyakanthan 2010]

kcat:
- 0.48 s-1 for (Z)-but-1-ene-1,2,4-tricarboxylate (mutant R26V, pH 7.0, temperature not specified in the publication); Methanocaldococcus jannaschii [Jeyakanthan 2010]
- 0.66 s-1 for (Z)-pent-1-ene-1,2,5-tricarboxylate (wild-type HACNMj, pH 7.0, temperature not specified in the publication); Methanocaldococcus jannaschii [Jeyakanthan 2010]
- 0.75 s-1 for (Z)-but-1-ene-1,2,4-tricarboxylate (wild-type HACNMj, pH 7.0, temperature not specified in the publication); Methanocaldococcus jannaschii [Jeyakanthan 2010]
- 1.43 s-1 for (Z)-but-1-ene-1,2,4-tricarboxylate (mutant R26K, pH 7.0, temperature not specified in the publication); Methanocaldococcus jannaschii [Jeyakanthan 2010]
- 1.7 s-1 for (Z)-but-1-ene-1,2,4-tricarboxylate (mutant R26V/T27Y, pH 7.0, temperature not specified in the publication); Methanocaldococcus jannaschii [Jeyakanthan 2010]
- 1.9 s-1 for (Z)-hex-1-ene-1,2,6-tricarboxylate (mutant R26V/T27Y, pH 7.0, temperature not specified in the publication); Methanocaldococcus jannaschii [Jeyakanthan 2010]
- 2.2 s-1 for (Z)-pent-1-ene-1,2,5-tricarboxylate (mutant T27A, pH 7.0, temperature not specified in the publication); Methanocaldococcus jannaschii [Jeyakanthan 2010]
- 2.5 s-1 for (Z)-but-1-ene-1,2,4-tricarboxylate (mutant T27A, pH 7.0, temperature not specified in the publication); Methanocaldococcus jannaschii [Jeyakanthan 2010]
- 2.5 s-1 for (Z)-hex-1-ene-1,2,6-tricarboxylate (wild-type HACNMj, pH 7.0, temperature not specified in the publication); Methanocaldococcus jannaschii [Jeyakanthan 2010]
- 2.8 s-1 for (Z)-hex-1-ene-1,2,6-tricarboxylate (mutant R26V, pH 7.0, temperature not specified in the publication); Methanocaldococcus jannaschii [Jeyakanthan 2010]
- 4.1 s-1 for (Z)-hex-1-ene-1,2,6-tricarboxylate (mutant T27A, pH 7.0, temperature not specified in the publication); Methanocaldococcus jannaschii [Jeyakanthan 2010]
- 5.8 s-1 for (Z)-pent-1-ene-1,2,5-tricarboxylate (mutant R26V, pH 7.0, temperature not specified in the publication); Methanocaldococcus jannaschii [Jeyakanthan 2010]
- 6.6 s-1 for (Z)-pent-1-ene-1,2,5-tricarboxylate (mutant R26V/T27Y, pH 7.0, temperature not specified in the publication); Methanocaldococcus jannaschii [Jeyakanthan 2010]

kcat/KM:
- 2.5 mM-1 s-1 for (Z)-but-1-ene-1,2,4-tricarboxylate (pH 7.0, temperature not specified in the publication); Methanocaldococcus jannaschii [Jeyakanthan 2010]

Function:
- the enzymes' stereospecific hydrolyase activity make it an attractive catalyst to produce diastereomers from unsaturated precursors; Methanocaldococcus jannaschii [Jeyakanthan 2010]
- evolution (the mutations of the small-subunit HACN protein MJ1271 loop-region may reverse the evolution of HACN activity from an ancestral IPMI gene, demonstrating the evolutionary potential for promiscuity in hydro-lyase enzymes. Understanding these specificity determinants enables the functional reannotation of paralogous HACN and isopropylmalate isomerase, IPMI, genes in numerous genome sequences); Methanocaldococcus jannaschii [Jeyakanthan 2010]
- malfunction (L2 mutant is deficient in homoaconitase activity since it is complemented by the Aspergillus nidulans lysF gene. Wis 54-1255 gene lys3 complements the L2 mutation. Accumulation of homocitric acid in the L2 strain, resulting from the mutation in the lys3 (homoaconitase) gene, is required for the upregulation of the lysine biosynthetic genes. The mutant Lys3 protein is altered in a region required to bind the [4Fe-4S] cluster); Penicillium chrysogenum [Teves 2009]
- malfunction (deletion of the LYS4 gene results in lysine auxotrophy. The mutant shows increased sensitivity to oxidative stress, agents that challenge cell wall/membrane integrity, and azole antifungal drugs); Cryptococcus neoformans var. grubii [Do 2016]
- metabolism (the enzyme is involved in the lysine biosynthetic pathway); Cryptococcus neoformans var. grubii [Do 2016]
- physiological function (Lys4 plays an important role in mitochondrial iron metabolism, and is required for proper mitochondrial function in Cryptococcus neoformans. LYS4 is required for full virulence in Cryptococcus neoformans); Cryptococcus neoformans var. grubii [Do 2016]
- physiological function (homoaconitase proteins catalyze the isomerization of tricarboxylates with variable chain length gamma-carboxylate groups); Methanocaldococcus jannaschii [Jeyakanthan 2010]
- physiological function (lysF gene can complement the Penicillium chrysogenum L2 mutant deficient in homoaconitase activity); Aspergillus nidulans [Teves 2009]

Expression:
- down-regulated (transcription factors HAP3 or HAPX negatively regulate expression of the gene, but only in iron-depleted conditions. The transcription factors do not influence LYS4 transcript levels upon iron repletion); Cryptococcus neoformans var. grubii [Do 2016]
- up-regulated (no LYS4 transcripts are observed in cells grown in low-iron medium, whereas abundant transcripts are observed in the cells grown in the high-iron medium. These results confirm the regulation of LYS4 by iron availability and indicate that the LYS4 gene is mainly transcribed when sufficient iron is present in the environment. Iron availability influences both transcript and protein levels for Lys4); Cryptococcus neoformans var. grubii [Do 2016]
- up-regulated (transcription of the lys3 gene shows a 3fold increase in the transcript level of this gene in strain L2 as compared with the parental strain Wis 54-1255); Penicillium chrysogenum [Teves 2009]

Localisation:
- mitochondrion; Saccharomyces cerevisiae [Betterton 1968]

Source tissue:
- mycelium; Penicillium chrysogenum [Teves 2009]

Variants:
- deletion of enzyme gene, results in almost avirulent mutant cells using a low dose intranasal mouse infection model; Aspergillus fumigatus [Liebmann 2004]
- site-directed mutagenesis of small-subunit HACN protein MJ1271 produces loop-region variant proteins that are reconstituted with wild-type MJ1003 large-subunit protein. The heteromers form promiscuous hydro-lyases with reduced activity but broader substrate specificity, overview; Methanocaldococcus jannaschii [Jeyakanthan 2010]
- small subunit of enzyme, expression in Thermus thermophilus. Gene product functions by forming a heterodimer with LysT subunit of Thermus thermophilus; Pyrococcus horikoshii [Lombo 2004]
- R26K (site-directed mutagenesis of small-subunit HACN protein MJ1271, the mutant variant forms a relatively efficient IPMI enzyme); Methanocaldococcus jannaschii [Jeyakanthan 2010]
- R26V (site-directed mutagenesis of small-subunit HACN protein MJ1271, the mutant variant forms a relatively efficient IPMI enzyme. The R26V variant shows detectable dehydratase activity with 3-isopropylmalate); Methanocaldococcus jannaschii [Jeyakanthan 2010]
- R26V/T27Y (site-directed mutagenesis of small-subunit HACN protein MJ1271, the mutant variant resembles the MJ1277 IPMI small subunit in its flexible loop sequence but demonstrates the broad substrate specificity of theR26V variant); Methanocaldococcus jannaschii [Jeyakanthan 2010]
- T27A (site-directed mutagenesis of small-subunit HACN protein MJ1271, the mutant variant has uniformly lower specificity constants for both IPMI and HACN substrates compared to the wild-type enzyme. In a holoenzyme complex, the T27A variant catalyzes the hydration of citraconate and maleate substrates with a 10fold higher KM than wild-type IPMIMj, and the KM values for cis-homoaconitate substrates increase 10-20fold relative to the wild-type HACNMj. The T27A variant has no detectable dehydratase activity with 3-isopropylmalate); Methanocaldococcus jannaschii [Jeyakanthan 2010]

Subunits:
- Methanocaldococcus jannaschii small-subunit HACN protein MJ1271 crystal structure analysis and structural model showing characteristic residues in a flexible loop region between R2 and R3 that distinguish HACN from IPMI and aconitase proteins; Methanocaldococcus jannaschii [Jeyakanthan 2010]
- dimer (small-subunit HACN protein MJ1271); Methanocaldococcus jannaschii [Jeyakanthan 2010]
- dimer (x-ray crystallography); Methanocaldococcus jannaschii [Lee 2014]

Molecular weight:
- 143000 Da (recombinant wild-type HACN, gel filtration); Methanocaldococcus jannaschii [Jeyakanthan 2010]
- 84490 Da (Wis 54-1255 gene lys3, sequence analysis); Penicillium chrysogenum [Teves 2009]

pH optimum:
- 7 (assay at); Methanocaldococcus jannaschii [Jeyakanthan 2010]
- 8.1-8.6 (potassium phosphate buffer); Aspergillus nidulans [Weidner 1997]
- 8.5; Saccharomyces cerevisiae [Broquist 1971]
- 8.6 (phosphate buffer); Saccharomyces cerevisiae [Strassman 1966]

pH range:
- 7-9 (pH 7.0: about 35% of maximal activity, pH 9.0: about 95% of maximal activity); Saccharomyces cerevisiae [Strassman 1966]

Crystal structure:
- purified recombinant protein, micro batch method, 18 mg/ml protein in 20 mM Tris-HCl, pH 8.0, containing 200 mM NaCl and 1 mM DTT, is mixed with reservoir solution, containing 50% w/v PEG 200 and 0.1 M Tris-HCl, pH 4.6, at 0.001 ml each and 22°C, X-ray diffraction structure determination and analysis at 2.1 A resolution, molecular replacement method; Methanocaldococcus jannaschii [Jeyakanthan 2010]
- sitting drop vapor diffusion method, small subunit, using 60% (w/v) 2-methyl-2,4-pentanediol and 0.1 M bicine pH 9.7; Methanocaldococcus jannaschii [Lee 2014]

Cloning:
- expressed in Escherichia coli BL21(DE3) Star cells; Methanocaldococcus jannaschii [Lee 2014]
- expression in Escherichia coli. Introduction of homocitrate synthase, homoaconitase and homoisocitrate dehydrogenase from Saccharomyces cerevisiae into Escherichia coli enables +1 carbon extension from 2-oxoglutarate to 2-oxoadipate, which is subsequently converted into glutarate by a promiscuous 2-oxo acid decarboxylase (KivD) and a succinate semialdehyde dehydrogenase (GabD); Saccharomyces cerevisiae [Wang 2017]
- expressioon of wild-type and mutant small and large subunit proteins MJ1271 and MJ1003 in Escherichia coli strain BL21(DE3); Methanocaldococcus jannaschii [Jeyakanthan 2010]
- lys3 from the parental strain Wis 54-1255 and lys3 mutant allele from strain L2, cloned into pBluescript KS(+); Penicillium chrysogenum [Teves 2009]
- plasmid pLysF1 expressed in Penicillium chrysogenum L2 mutant strain; Aspergillus nidulans [Teves 2009]

Purification:
- HisTrap HP column chromatography and Superdex 200 gel filtration; Methanocaldococcus jannaschii [Lee 2014]
- recombinant wild-type and mutant small and large subunit proteins MJ1271 and MJ1003 from Escherichia coli strain BL21(DE3) by heat treatment at 70°C for 10 min, anion and cation exchange chromatography, adsorption chromatography, and gel filtration; Methanocaldococcus jannaschii [Jeyakanthan 2010]

Application:
- medicine (deletion of enzyme gene, results in almost avirulent mutant cells using a low dose intranasal mouse infection model); Aspergillus fumigatus [Liebmann 2004]
- synthesis (glutarate biosynthetic pathway by incorporation of a +1 carbon chain extension pathway from 2-oxoglutarate in combination with 2-oxo acid decarboxylation pathway in Escherichia coli. Introduction of homocitrate synthase, homoaconitase and homoisocitrate dehydrogenase from Saccharomyces cerevisiae into Escherichia coli enables +1 carbon extension from 2-oxoglutarate to 2-oxoadipate, which is subsequently converted into glutarate by a promiscuous 2-oxo acid decarboxylase (KivD) and a succinate semialdehyde dehydrogenase (GabD). The recombinant Escherichia coli coexpressing all five genes produces 0.3 g/l glutarate from glucose. To further improve the titers, 2-oxoglutarate is rechanneled into carbon chain extension pathway via the clustered regularly interspersed palindromic repeats system mediated interference (CRISPRi) of essential genes sucA and sucB in tricarboxylic acid cycle. The final strain can produce 0.42 g/l glutarate, which is increased by 40% compared with the parental strain. Glutarate is one of the most potential building blocks for bioplastics); Saccharomyces cerevisiae [Wang 2017]
- synthesis (the enzymes' stereospecific hydrolyase activity make it an attractive catalyst to produce diastereomers from unsaturated precursors, analysis of the structural basis for engineering of new stereospecific hydro-lyase enzymes for chemoenzymatic syntheses, overview); Methanocaldococcus jannaschii [Jeyakanthan 2010]

Names used:
- HACN; Thermus thermophilus, Methanocaldococcus jannaschii [Jia 2006, Drevland 2007, Jeyakanthan 2010]
- HACNMj; Methanocaldococcus jannaschii [Jeyakanthan 2010]
- Homoaconitase; Methanocaldococcus jannaschii, Penicillium chrysogenum, Aspergillus nidulans, Candida albicans, Saccharomyces cerevisiae [Jeyakanthan 2010, Teves 2009, Lee 2014, Milewska 2012, Wang 2017]
- leuC (large subunit); Methanocaldococcus jannaschii [Lee 2014]
- LYS4; Saccharomyces cerevisiae, Cryptococcus neoformans var. grubii [Wang 2017, Do 2016]
- lysF; Aspergillus fumigatus, Aspergillus nidulans [Liebmann 2004, Teves 2009]
- MJ0499; Methanocaldococcus jannaschii [Lee 2014]
- MJ1271; Methanocaldococcus jannaschii [Jeyakanthan 2010]

References:
[Broquist 1971] Broquist, H.P. cis-Homoaconitase (1971), Methods Enzymol., 17B, 114-118.
[Betterton 1968] Betterton, H.; Fjellstedt, T.; Matsuda, M.; Ogur, M.; Tate, R. Localization of the homocitrate pathway (1968), Biochim. Biophys. Acta, 170, 459-461.
[Strassman 1966] Strassman, M.; Ceci, L.N. Enzymatic formation of cis-homoaconitic acid, an intermediate in lysine biosynthesis in yeast (1966), J. Biol. Chem., 241, 5401-5407.
[Irvin 1998] Irvin, S.D.; Bhattacharjee, J.K. A unique fungal lysine biosynthesis enzyme shares a common ancestor with tricarboxylic acid cycle and leucine biosynthetic enzymes found in diverse organisms (1998), J. Mol. Evol., 46, 401-408.
[Weidner 1997] Weidner, G.; Steffan, B.; Brakhage, A.A. The Aspergillus nidulans lysF gene encodes homoaconitase, an enzyme involved in the fungus-specific lysine pathway (1997), Mol. Gen. Genet., 255, 237-247.
[Ye 1988] Ye, Z.H.; Bhattacharjee, J.K. Lysine biosynthesis pathway and biochemical blocks of lysine auxotrophs of Schizosaccharomyces pombe (1988), J. Bacteriol., 170, 5968-5970.
[Liebmann 2004] Liebmann, B.; Muhleisen, T.W.; Muller, M.; Hecht, M.; Weidner, G.; Braun, A.; Brock, M.; Brakhage, A.A. Deletion of the Aspergillus fumigatus lysine biosynthesis gene lysF encoding homoaconitase leads to attenuated virulence in a low-dose mouse infection model of invasive aspergillosis (2004), Arch. Microbiol., 181, 378-383.
[Lombo 2004] Lombo, T.; Takaya, N.; Miyazaki, J.; Gotoh, K.; Nishiyama, M.; Kosuge, T.; Nakamura, A.; Hoshino, T. Functional analysis of the small subunit of the putative homoaconitase from Pyrococcus horikoshii in the Thermus lysine biosynthetic pathway (2004), FEMS Microbiol. Lett., 233, 315-324.
[Jia 2006] Jia, Y.; Tomita, T.; Yamauchi, K.; Nishiyama, M.; Palmer, D.R. Kinetics and product analysis of the reaction catalysed by recombinant homoaconitase from Thermus thermophilus (2006), Biochem. J., 396, 479-485.
[Drevland 2007] Drevland, R.M.; Waheed, A.; Graham, D.E. Enzymology and evolution of the pyruvate pathway to 2-oxobutyrate in Methanocaldococcus jannaschii (2007), J. Bacteriol., 189, 4391-4400.
[Jeyakanthan 2010] Jeyakanthan, J.; Drevland, R.M.; Gayathri, D.R.; Velmurugan, D.; Shinkai, A.; Kuramitsu, S.; Yokoyama, S.; Graham, D.E. Substrate specificity determinants of the methanogen homoaconitase enzyme: structure and function of the small subunit (2010), Biochemistry, 49, 2687-2696.
[Teves 2009] Teves, F.; Lamas-Maceiras, M.; Garcia-Estrada, C.; Casqueiro, J.; Naranjo, L.; Ullan, R.V.; Scervino, J.M.; Wu, X.; Velasco-Conde, T.; Martin, J.F. Transcriptional upregulation of four genes of the lysine biosynthetic pathway by homocitrate accumulation in Penicillium chrysogenum: homocitrate as a sensor of lysine-pathway distress (2009), Microbiology, 155, 3881-3892.
[Lee 2014] Lee, E.H.; Lee, K.; Hwang, K.Y. Structural characterization and comparison of the large subunits of IPM isomerase and homoaconitase from Methanococcus jannaschii (2014), Acta Crystallogr. Sect. D, 70, 922-931.
[Milewska 2012] Milewska, M.; Prokop, M.; Gabriel, I.; MilewskiWojciechowski, M.; Milewski, S. Antifungal activity of homoaconitate and homoisocitrate analogs (2012), Molecules, 17, 14022-14036.
[Wang 2017] Wang, J.; Wu, Y.; Sun, X.; Yuan, Q.; Yan, Y. De novo biosynthesis of glutarate via alpha-keto acid carbon chain extension and decarboxylation pathway in Escherichia coli (2017), ACS Synth. Biol., 6, 1922-1930 .
[Do 2016] Do, E.; Park, M.; Hu, G.; Caza, M.; Kronstad, J.W.; Jung, W.H. The lysine biosynthetic enzyme Lys4 influences iron metabolism, mitochondrial function and virulence in Cryptococcus neoformans (2016), Biochem. Biophys. Res. Commun., 477, 706-711 .